microRNA: hcmv-miR-US25-2-3p
Species: Homo sapiens
Database: miRTarBase
Content: experimentally tested microRNA to target interactions; genes are those of the organism named

Repressed targets with strong evidence (1):
- EIF4A1 (eukaryotic translation initiation factor 4A1): Luciferase reporter assay, Western blot (site UUGCCCAGGGGGUUGUCCCCAGGUGGGG); PMID 23747307
